Organism: Homo sapiens
Source: DisGeNet, disease

Members (2):
1. KCNH2, SCN5A

Category: LONG QT SYNDROME 2/3, DIGENIC